# Transferrin receptor protein 1 (gene TFRC, UniProt P02786, HMDBP02577, locus 3q29); also called CD71 antigen, T9, TR, TfR, TfR1, Transferrin receptor protein 1, serum form, Trfr, p90, sTfR

Organism: Homo sapiens
Location: Transferrin receptor protein 1; serum form:Secreted
General function: Involved in peptidase activity
Specific function: Cellular uptake of iron occurs via receptor-mediated endocytosis of ligand-occupied transferrin receptor into specialized endosomes. Endosomal acidification leads to iron release. The apotransferrin-receptor complex is then recycled to the cell surface with a return to neutral pH and the concomitant loss of affinity of apotransferrin for its receptor. Transferrin receptor is necessary for development of erythrocytes and the nervous system. A second ligand, the heditary hemochromatosis protein HFE, competes for binding with transferrin for an overlapping C-terminal binding site
Domains: Peptidase_M28 (PF04389), PA (PF02225), TFR_dimer (PF04253)

## Associated metabolites
Fe2+

## Gene Ontology
Function: hydrolase activity; catalytic activity; peptidase activity
Process: metabolic process; proteolysis; protein metabolic process; macromolecule metabolic process

## References
PMID 19159218, PMID 19349973, PMID 15489334, PMID 15592455, PMID 18669648, PMID 17081065, PMID 16335952, PMID 15951569, PMID 19534553, PMID 17389395, PMID 1380674, PMID 9358047, PMID 11702220, PMID 6090955, PMID 6094009, PMID 2229063, PMID 1871153, PMID 7864799, PMID 3568132, PMID 3582362, PMID 2507316, PMID 2327986, PMID 2298808, PMID 1421756, PMID 1421757, PMID 8408022, PMID 7780197, PMID 8631371, PMID 10377239, PMID 11800564, PMID 16325581, PMID 17287727, PMID 9782058, PMID 10531064